Valine, leucine and isoleucine degradation in an organism that the file does not name
Subsystem of Published model mus_musculus, a genome-scale metabolic model of an organism that the file does not name. It holds 48 reactions.
The model file names no subsystems; reactions are grouped by the subsystem or pathway that their identifiers have in BiGG, VMH, KEGG or MetaCyc, so a group may be only a fragment of its pathway.

1. (R)-2-Methyl-3-oxopropanoyl-CoA CoA-carbonylmutase
   (R)-2-Methyl-3-oxopropanoyl-CoA_mt <=> Succinyl-CoA_mt  (mitochondria)

2. (S)-3-Hydroxy-3-methylglutaryl-CoA hydro-lyase
   (S)-3-Hydroxy-3-methylglutaryl-CoA_mt [mitochondria] <=> H2O_mt [cytosol] + 3-Methylglutaconyl-CoA_mt [mitochondria]

3. (S)-Methylmalonate semialdehyde:NAD+ oxidoreductase
   H2O_mt [cytosol] + NAD+_mt [mitochondria] + (S)-Methylmalonate semialdehyde_mt [mitochondria] => NADH_mt [cytosol] + H+_mt [cytosol] + Methylmalonate_mt [mitochondria]

4. (2S,3S)-3-hydroxy-2-methylbutanoyl-CoA:NAD+ oxidoreductase
   NAD+_mt [mitochondria] + (2S,3S)-3-Hydroxy-2-methylbutanoyl-CoA_mt [mitochondria] <=> NADH_mt [cytosol] + H+_mt [cytosol] + 2-Methylacetoacetyl-CoA_mt [mitochondria]

5. 3-Hydroxy-2-methylpropanoate:NAD+ oxidoreductase
   NAD+_mt [mitochondria] + (S)-3-Hydroxyisobutyrate_mt [mitochondria] <=> NADH_mt [cytosol] + H+_mt [cytosol] + (S)-Methylmalonate semialdehyde_mt [mitochondria]

6. (S)-Methylmalonate semialdehyde:NAD+ oxidoreductase
   NAD+_mt [mitochondria] + CoA_mt [mitochondria] + (S)-Methylmalonate semialdehyde_mt [mitochondria] => NADH_mt [cytosol] + CO2_mt [cytosol] + H+_mt [cytosol] + Propanoyl-CoA_mt [mitochondria]

7. Propanoyl-CoA:carbon-dioxide ligase (ADP-forming)
   ATP_mt + Propanoyl-CoA_mt + HCO3-_mt => ADP_mt + Orthophosphate_mt + (S)-2-Methyl-3-oxopropanoyl-CoA_mt  (mitochondria)

8. (R)-2-Methyl-3-oxopropanoyl-CoA 2-epimerase
   (R)-2-Methyl-3-oxopropanoyl-CoA_mt <=> (S)-2-Methyl-3-oxopropanoyl-CoA_mt  (mitochondria)

9. Propanoyl-CoA:acetyl-CoA C-acyltransferase
   CoA_mt + 2-Methylacetoacetyl-CoA_mt => Acetyl-CoA_mt + Propanoyl-CoA_mt  (mitochondria)

10. 3-Hydroxyisopentyl-CoA hydro-lyase
   3-Hydroxyisovaleryl-CoA_mt [mitochondria] <=> H2O_mt [cytosol] + 3-Methylcrotonyl-CoA_mt [mitochondria]

11. (2S,3S)-3-Hydroxy-2-methylbutanoyl-CoA hydro-liase
   H2O_mt [cytosol] + 2-Methylbut-2-enoyl-CoA_mt [mitochondria] => (2S,3S)-3-Hydroxy-2-methylbutanoyl-CoA_mt [mitochondria]

12. (S)-3-Hydroxyisobutyryl-CoA hydro-lyase
   H2O_mt [cytosol] + 2-Methylprop-2-enoyl-CoA_mt [mitochondria] => (S)-3-Hydroxyisobutyryl-CoA_mt [mitochondria]

13. (S)-3-Hydroxyisobutyryl-CoA hydrolase
   H2O_mt [cytosol] + (S)-3-Hydroxyisobutyryl-CoA_mt [mitochondria] => CoA_mt [mitochondria] + (S)-3-Hydroxyisobutyrate_mt [mitochondria]

14. 2-methylpropanoyl-CoA:enzyme N6-(dihydrolipoyl)lysine
   NAD+_mt [mitochondria] + CoA_mt [mitochondria] + 3-Methyl-2-oxobutanoic acid_mt [mitochondria] => NADH_mt [cytosol] + CO2_mt [cytosol] + H+_mt [cytosol] + 2-Methylpropanoyl-CoA_mt [mitochondria]

15. 2-Methylpropanoyl-CoA:(acceptor) 2,3-oxidoreductase
   FAD_mt + 2-Methylpropanoyl-CoA_mt => FADH2_mt + 2-Methylprop-2-enoyl-CoA_mt  (mitochondria)

16. (S)-2-methylbutanoyl-CoA:enzyme N6-(dihydrolipoyl)lysine
   NAD+_mt [mitochondria] + CoA_mt [mitochondria] + 3-Methyl-2-oxopentanoate_mt [mitochondria] => NADH_mt [cytosol] + CO2_mt [cytosol] + H+_mt [cytosol] + (S)-2-Methylbutanoyl-CoA_mt [mitochondria]

17. (S)-2-methylbutanoyl-CoA:acceptor 2,3-oxidoreductase
   FAD_mt + (S)-2-Methylbutanoyl-CoA_mt => FADH2_mt + 2-Methylbut-2-enoyl-CoA_mt  (mitochondria)

18. 3-methylbutanoyl-CoA:enzyme N6-(dihydrolipoyl)lysine
   NAD+_mt [mitochondria] + CoA_mt [mitochondria] + 4-Methyl-2-oxopentanoate_mt [mitochondria] => NADH_mt [cytosol] + CO2_mt [cytosol] + H+_mt [cytosol] + 3-Methylbutanoyl-CoA_mt [mitochondria]

19. 3-Methylbutanoyl-CoA:(acceptor) 2,3-oxidoreductase
   FAD_mt + 3-Methylbutanoyl-CoA_mt => FADH2_mt + 3-Methylcrotonyl-CoA_mt  (mitochondria)

20. 3-Methylcrotonoyl-CoA:carbon-dioxide ligase (ADP-forming)
   ATP_mt + HCO3-_mt + 3-Methylcrotonyl-CoA_mt => ADP_mt + Orthophosphate_mt + 3-Methylglutaconyl-CoA_mt  (mitochondria)

21. 3-Hydroxyisopentyl-CoA hydro-lyase
   3-Hydroxyisovaleryl-CoA <=> H2O + 3-Methylcrotonyl-CoA  (cytosol)

22. (2S,3S)-3-Hydroxy-2-methylbutanoyl-CoA hydro-liase
   H2O + 2-Methylbut-2-enoyl-CoA => (2S,3S)-3-Hydroxy-2-methylbutanoyl-CoA  (cytosol)

23. (2S,3S)-3-hydroxy-2-methylbutanoyl-CoA:NAD+ oxidoreductase
   (2S,3S)-3-Hydroxy-2-methylbutanoyl-CoA <=> NADH + H+ + 2-Methylacetoacetyl-CoA  (cytosol)

24. Propanoyl-CoA:acetyl-CoA C-acyltransferase
   2-Methylacetoacetyl-CoA => Acetyl-CoA + Propanoyl-CoA  (cytosol)

25. Propanoyl-CoA:carbon-dioxide ligase (ADP-forming)
   ATP + Propanoyl-CoA + HCO3- => ADP + (S)-2-Methyl-3-oxopropanoyl-CoA  (cytosol)

26. (S)-3-Hydroxyisobutyryl-CoA hydro-lyase
   H2O + 2-Methylprop-2-enoyl-CoA => (S)-3-Hydroxyisobutyryl-CoA  (cytosol)

27. 3-Hydroxy-2-methylpropanoate:NAD+ oxidoreductase
   (S)-3-Hydroxyisobutyrate <=> NADH + H+ + (S)-Methylmalonate semialdehyde  (cytosol)

28. (S)-Methylmalonate semialdehyde:NAD+ oxidoreductase
   H2O + (S)-Methylmalonate semialdehyde => NADH + H+ + Methylmalonate  (cytosol)

29. (S)-Methylmalonate semialdehyde:oxygen oxidoreductase
   H2O + Oxygen + (S)-Methylmalonate semialdehyde => H2O2 + Methylmalonate  (cytosol)

30. L-Alanine:3-oxopropanoate aminotransferase
   L-Alanine + (S)-Methylmalonate semialdehyde <=> Pyruvate + L-3-Amino-isobutanoate  (cytosol)

31. L-Leucine:2-oxoglutarate aminotransferase
   2-Oxoglutarate + L-Leucine <=> L-Glutamate + 4-Methyl-2-oxopentanoate  (cytosol)

32. L-Valine:2-oxoglutarate aminotransferase
   2-Oxoglutarate + L-Valine <=> L-Glutamate + 3-Methyl-2-oxobutanoic acid  (cytosol)

33. L-Isoleucine:2-oxoglutarate aminotransferase
   L-Glutamate + (S)-3-Methyl-2-oxopentanoic acid => 2-Oxoglutarate + L-Isoleucine  (cytosol)

34. rxn07430
   Thiamin diphosphate + 3-Methyl-2-oxobutanoic acid => CO2 + 2-Methyl-1-hydroxypropyl-ThPP  (cytosol)

35. rxn07431
   Enzyme N6-(lipoyl)lysine + 2-Methyl-1-hydroxypropyl-ThPP => Thiamin diphosphate + [Dihydrolipoyllysine-residue (2-methylpropanoyl)transferase] S-(2-methylpropanoyl)dihydrolipoyllysine  (cytosol)

36. rxn07432
   Thiamin diphosphate + 4-Methyl-2-oxopentanoate => CO2 + 3-Methyl-1-hydroxybutyl-ThPP  (cytosol)

37. rxn07433
   Enzyme N6-(lipoyl)lysine + 3-Methyl-1-hydroxybutyl-ThPP => Thiamin diphosphate + [Dihydrolipoyllysine-residue (2-methylpropanoyl)transferase] S-(3-methylbutanoyl)dihydrolipoyllysine  (cytosol)

38. rxn07434
   Thiamin diphosphate + (S)-3-Methyl-2-oxopentanoic acid => CO2 + 2-Methyl-1-hydroxybutyl-ThPP  (cytosol)

39. rxn07435
   Enzyme N6-(lipoyl)lysine + 2-Methyl-1-hydroxybutyl-ThPP => Thiamin diphosphate + [Dihydrolipoyllysine-residue (2-methylpropanoyl)transferase] S-(2-methylbutanoyl)dihydrolipoyllysine  (cytosol)

40. L-Leucine:2-oxoglutarate aminotransferase
   2-Oxoglutarate_mt [cytosol] + L-Leucine_mt [mitochondria] <=> L-Glutamate_mt [mitochondria] + 4-Methyl-2-oxopentanoate_mt [mitochondria]

41. L-Valine:2-oxoglutarate aminotransferase
   2-Oxoglutarate_mt [cytosol] + L-Valine_mt [cytosol] <=> L-Glutamate_mt [mitochondria] + 3-Methyl-2-oxobutanoic acid_mt [mitochondria]

42. L-Isoleucine:2-oxoglutarate aminotransferase
   L-Glutamate_mt [mitochondria] + (S)-3-Methyl-2-oxopentanoic acid_mt [mitochondria] => 2-Oxoglutarate_mt [cytosol] + L-Isoleucine_mt [mitochondria]

43. rxn07430
   Thiamin diphosphate_mt [mitochondria] + 3-Methyl-2-oxobutanoic acid_mt [mitochondria] => CO2_mt [cytosol] + 2-Methyl-1-hydroxypropyl-ThPP_mt [mitochondria]

44. rxn07431
   Enzyme N6-(lipoyl)lysine_mt + 2-Methyl-1-hydroxypropyl-ThPP_mt => Thiamin diphosphate_mt + [Dihydrolipoyllysine-residue (2-methylpropanoyl)transferase] S-(2-methylpropanoyl)dihydrolipoyllysine_mt  (mitochondria)

45. rxn07432
   Thiamin diphosphate_mt [mitochondria] + 4-Methyl-2-oxopentanoate_mt [mitochondria] => CO2_mt [cytosol] + 3-Methyl-1-hydroxybutyl-ThPP_mt [mitochondria]

46. rxn07433
   Enzyme N6-(lipoyl)lysine_mt + 3-Methyl-1-hydroxybutyl-ThPP_mt => Thiamin diphosphate_mt + [Dihydrolipoyllysine-residue (2-methylpropanoyl)transferase] S-(3-methylbutanoyl)dihydrolipoyllysine_mt  (mitochondria)

47. rxn07434
   Thiamin diphosphate_mt [mitochondria] + (S)-3-Methyl-2-oxopentanoic acid_mt [mitochondria] => CO2_mt [cytosol] + 2-Methyl-1-hydroxybutyl-ThPP_mt [mitochondria]

48. rxn07435
   Enzyme N6-(lipoyl)lysine_mt + 2-Methyl-1-hydroxybutyl-ThPP_mt => Thiamin diphosphate_mt + [Dihydrolipoyllysine-residue (2-methylpropanoyl)transferase] S-(2-methylbutanoyl)dihydrolipoyllysine_mt  (mitochondria)